MNXR207152: reaction in the MetaNetX namespace

Reaction: linoleoyl-CoA + cholesterol (MNXM726122) = CoA (MNXM727276) + cholesteryl (9Z,12Z)-octadecadienoate (MNXM730826)
Mass and charge balanced.

The same reaction in each source database:
- VMH r1168: cholesterol + linoleic coenzyme A => Coenzyme A + Cholesterol-ester-lin
